Pathway figure: Prognostic and predictive enrichment in sepsis
Paper: Prognostic and predictive enrichment in sepsis. Natalja L. Stanski, et al. Nat Rev Nephrol. 2020;16(1):20-31. PMC7097452, Fig. 2
Possible Homo sapiens genes, matched automatically to the figure's text: CX3CR1, ADGRE3, CD300C, FFAR2, TGM2, CCRL2, TGFB1, TGFBI, HTR4, CEACAM8, CXCL8, IL36RN, G0S2, TNF, DCSTAMP, NINJ1, HRG, CKS2, RGS1, PRIM1, MAFF, TREM1, MIR125B2, CD24, LAT2, DDIT4, MIR142, RGS13, LSS

Caption: The community approach to mortality risk prediction in a sepsis study identified 65 risk-predicting genes based on publicly available gene expression data from adults, children and neonate with sepsis. Similarly, during the initial discovery phase of the PERSEVERE biomarkers used for prognostic enrichment, 80 genes associated with poor outcome were selected based on transcriptomic data from a cohort of paediatric patients with septic shock. An analysis of the genes identified in these two studies revealed 11 genes in common: adhesion G protein-coupled receptor E3 (ADGRE3), CD24 molecule (CD24), carcinoembryonic antigen-related cell adhesion molecule 8 (CEACAM8), CDC28 protein kinase regulatory subunit 2 (CKS2), C-X3-C motif chemokine receptor 1 (CX3CR1), DNA damage inducible transcript 4 (DDIT4), G0/G1 switch 2 (G0S2), C-X-C motif chemokine ligand 8 (CXCL8, also known as IL-8), MAF bZIP transcription factor F (MAFF), regulator of G protein signalling 1 (RGS1) and transforming growth factor beta induced (TGFBI). The network was generated by uploading these 11 genes to the Ingenuity Pathway Analysis platform. Solid lines represent direct interactions and dashed lines represent indirect interactions; solid arrowheads can represent activation, modification and phosphorylation among others (for more details see Ingenuity Pathway Analysis legend), open arrowhead represents translocation and bar-headed arrow indicates that the gene inhibits and acts on its target. The gene network contains three highly connected central nodes relevant to the pathobiology of sepsis and inflammation: tumour necrosis factor (TNF), CXCL8 and tumour protein p53 (TP53). APOBEC3B, apolipoprotein B mRNA editing enzyme catalytic subunit 3B; CCRL2, C-C motif chemokine receptor like 2; CD300C, CMRF35-like molecule 6; DCSTAMP, dendrocyte expressed seven transmembrane protein; EHD1, EH domain containing 1; FFAR2, free fatty acid receptor 2; HRG, histidine-rich glycoprotein; HTR4, 5-hydroxytryptamine receptor 4; IL36RN, interleukin 36 receptor antagonist; LAT2, linker for activation of T cells family member 2; LILRA5, leukocyte immunoglobulin-like receptor A5; LSS, lanosterol synthase; MIR142, microRNA 142; NINJ1, ninjurin 1; PRIM1, DNA primase subunit 1; RGS13, regulator of G protein signalling 13; SCO2, SCO cytochrome c oxidase assembly protein 2; SQLE, squalene epoxidase; TGFB1, transforming growth factor beta 1; TGM2, transglutaminase 2; TREM1, triggering receptor expressed on myeloid cells 1. aRefers to the mature sequence miR-125b-2–3p, encoded in the micro RNA-125b-2 (MIR125B2) stem loop sequence, and includes other microRNAs with the seed sequence CAAGUCA.
